EC 1.1.1.288: xanthoxin dehydrogenase

Other names: xanthoxin oxidase
Class: Oxidoreductases (EC 1.-.-.-) > Acting on the CH-OH group of donors (EC 1.1.-.-) > With NAD(+) or NADP(+) as acceptor (EC 1.1.1.-)
Reaction catalysed:
- 2-cis,4-trans-xanthoxin + NAD(+) = 2-cis-(+)-abscisic aldehyde + NADH + H(+)
Rhea reactions: 2-cis,4-trans-xanthoxin + NAD(+) = 2-cis-(+)-abscisic aldehyde + NADH + H(+) (RHEA:12548)
Comments:
- NADP(+) cannot replace NAD(+) and short-chain alcohols such as ethanol, isopropanol, butanol and cyclohexanol cannot replace xanthoxin as substrate.
- Involved in the abscisic-acid biosynthesis pathway in plants, along with EC 1.2.3.14, EC 1.13.11.51 and EC 1.14.13.93.

Swiss-Prot proteins (1 in 1 organisms):
- Arabidopsis thaliana (Mouse-ear cress): ABA2 (Q9C826)
